Regulon: Rex regulon
Species: Clostridium hiranonis DSM 13275
Database: RegPrecise 3
Biological process: Energy metabolism
Effector: NADH
Regulator family: Rex
Regulator locus tag: CLOHIR_00042
Regulog: Rex - Clostridia-2
Regulator type: Transcription factor
Regulation mode: repressor
Size: 6 genes in 4 operons
Method: comparative genomics reconstruction; positions are relative to the first gene's start codon

Regulated operons:
- nadA-nadB-nadC. Sites: ATGATAAAAAAATAACAA at -210 (score 5.5); TAGATAAAAAAATAACAA at -38 (score 5.4). Genes: nadA (CLOHIR_00157): Quinolinate synthetase (EC 4.1.99.-); nadB (CLOHIR_00158): L-aspartate oxidase (EC 1.4.3.16); nadC (CLOHIR_00159): Quinolinate phosphoribosyltransferase [decarboxylating] (EC 2.4.2.19).
- rex. Sites: TTGATATAATATATTCAA at -101 (score 4); ATGTTATATAATAAACCA at -55 (score 4.3). Genes: rex (CLOHIR_00042): Redox-sensitive transcriptional regulator Rex.
- adhE. Site: ATGATAAAAAAATATCAA at -209 (score 5.3). Genes: adhE (CLOHIR_00687): Alcohol dehydrogenase (EC 1.1.1.1), Fe-dependent; Acetaldehyde dehydrogenase (EC 1.2.1.10).
- phf1. Sites: ATGTTAAAAATATAAAGA at -107 (score 4.8); TTGATAAAAAAATGACAA at -87 (score 5.1). Genes: phf1 (CLOHIR_00139): Fe-hydrogenase (EC 1.12.7.2).
